Possible Homo sapiens genes, matched automatically to the figure's text: TLR4, CXCR4, CRP, CD14, CD163, QPRT, SERPINB2, CD28, CD80, CD38, ATM, BRD4, CASP3, CD40

Caption: Under physiological conditions, fresh neutrophils are released from bone marrow, and the gene Bmal1 regulates CXCR2-dependent diurnal aging. Then, senescent neutrophils with high CXCR4 and low CD62L expression return to bone marrow and are engulfed by macrophages. However, during sepsis, gut microbiota can induce accelerated aging of neutrophils via TLRs-mediated Mdy88 pathways. And aged neutrophils exhibit functional alterations accordingly. Firstly, these cells are equipped with enhance chemotactic capacity due to the higher expression levels of β integrin via p38 MAPK activation. However, neutrophils with senescent phenotype are also reported to exhibit inaccurate migration, namely rTEM, which is induced by endothelial cell-derived EVs. Therefore, the chemotactic capacity of aged neutrophils needs further investigation. Secondly, aged neutrophils exhibit a higher phagocytic potential due to the enhanced expression levels of phagocytosis receptor Mac-1. Thirdly, they show greater capacity of releasing NETs via activation of NOX. Moreover, eCIRP, DAMPs released during sepsis, can induce APANs (CXCR4+CD62L–CD40+CD86+MHCII+). This subgroup of neutrophils can release high levels of IL-12 and present antigen to CD4+ T cells, which further induce Th1 polarization and the release of IFN-γ. IFN-γ released from T cells could ultimately induced NETosis (shown in the red zoomed-in section). Additionally, eCIRP upregulates SerpinB2 by combining with TLR4 on neutrophils and further suppresses caspase-3-dependent apoptosis. LPS is reported to induce premature aging of macrophages via the NAD+ imbalance. As shown in the red zoomed-in section, LPS can upregulate PRAPs and CD38 (increase NAD+ consumption), and downregulate QPRT (limit NAD+ synthesis), both of which contribute to NAD+ imbalance and induce macrophages to exhibit SASP. Moreover, LPS upregulates BRD4 via activation of NF-κB in macrophages, and enhances the release of inflammatory factors. Bacteria are reported to induce premature aging of T cells via DNA damage. As shown in the red zoomed-in section, CDT from bacteria can induce SASP in T cells via DNA damage, since DNA damage will induce cell cycle arrest and promote release of inflammatory cytokines via ATM-p38 axis. Moreover, cutaneous L. braziliensis can downregulate hTERT and impair DNA structure, which might also induce SASP in T cells. Mature CD163+CD14+ DCs increase in sepsis patients and might contribute to the excessive release of C-reactive protein (CRP) and IL-6. *Created with BioRender.com
Paper: Unraveling immunosenescence in sepsis: from cellular mechanisms to therapeutics. Yanghanzhao Wang, et al. Cell Death Dis. 2025 Dec;16(1). PMC12084380, F2
Pathway figure: Sepsis induces aberrant aging of immune cells which further exacerbates excessive inflammation
